Ezh1 (MGI:MGI:1097695)
Organism: Mus musculus
Type: Gene Ontology causal activity model

Annotated activities:
- Ezh1 has histone H3K27 methyltransferase activity [direct assay: PMID 19303854]
- Ezh1 acts causally upstream of or within liver regeneration [genetic interaction: PMID 25477280]
- Ezh1 acts causally upstream of or within hepatocyte homeostasis [genetic interaction: PMID 25477280]
- Ezh1 acts causally upstream of or within response to tetrachloromethane [genetic interaction: PMID 25477280]
- Ezh1 acts causally upstream of or within negative regulation of transcription by RNA polymerase II [mutant phenotype: PMID 19303854]
- Ezh1 has protein binding; input Eed [physical interaction: PMID 9584197]
Other statements:
- Ezh1 (located in nucleus) [direct assay: PMID 9584197]
- Ezh1 (part of ESC/E(Z) complex (part of testis)) [direct assay: PMID 31451685]